Curated chemical-gene interactions, Comparative Toxicogenomics Database (part 3 of 7)
Organism: Homo sapiens

- [[Hydroxyl Radical results in increased oxidation of the compound] which results in decreased ncRNA transcription] which results in decreased expression of CCDC85C mRNA, in Lung, Epithelial Cells, Cell Line (PMID 33656867)
- [[Hydroxyl Radical results in increased oxidation of the compound] which results in decreased ncRNA transcription] which results in decreased expression of CCN2 mRNA, in Lung, Epithelial Cells, Cell Line (PMID 33656867)
- [[Hydroxyl Radical results in increased oxidation of the compound] which results in decreased ncRNA transcription] which results in decreased expression of CDH2 mRNA, in Lung, Epithelial Cells, Cell Line (PMID 33656867)
- [[Hydroxyl Radical results in increased oxidation of the compound] which results in decreased ncRNA transcription] which results in decreased expression of CTSB mRNA, in Lung, Epithelial Cells, Cell Line (PMID 33656867)
- [[Hydroxyl Radical results in increased oxidation of the compound] which results in decreased ncRNA transcription] which results in decreased expression of DEPDC1 mRNA, in Lung, Epithelial Cells, Cell Line (PMID 33656867)
- [[Hydroxyl Radical results in increased oxidation of the compound] which results in decreased ncRNA transcription] which results in decreased expression of DHCR24 mRNA, in Lung, Epithelial Cells, Cell Line (PMID 33656867)
- [[Hydroxyl Radical results in increased oxidation of the compound] which results in decreased ncRNA transcription] which results in decreased expression of EEF2K mRNA, in Lung, Epithelial Cells, Cell Line (PMID 33656867)
- [[Hydroxyl Radical results in increased oxidation of the compound] which results in decreased ncRNA transcription] which results in decreased expression of ELK3 mRNA, in Lung, Epithelial Cells, Cell Line (PMID 33656867)
- [[Hydroxyl Radical results in increased oxidation of the compound] which results in decreased ncRNA transcription] which results in decreased expression of FAM117A mRNA, in Lung, Epithelial Cells, Cell Line (PMID 33656867)
- [[Hydroxyl Radical results in increased oxidation of the compound] which results in decreased ncRNA transcription] which results in decreased expression of FAM83A mRNA, in Lung, Epithelial Cells, Cell Line (PMID 33656867)
- [[Hydroxyl Radical results in increased oxidation of the compound] which results in decreased ncRNA transcription] which results in decreased expression of FAT2 mRNA, in Lung, Epithelial Cells, Cell Line (PMID 33656867)
- [[Hydroxyl Radical results in increased oxidation of the compound] which results in decreased ncRNA transcription] which results in decreased expression of FDFT1 mRNA, in Lung, Epithelial Cells, Cell Line (PMID 33656867)
- [[Hydroxyl Radical results in increased oxidation of the compound] which results in decreased ncRNA transcription] which results in decreased expression of FLRT1 mRNA, in Lung, Epithelial Cells, Cell Line (PMID 33656867)
- [[Hydroxyl Radical results in increased oxidation of the compound] which results in decreased ncRNA transcription] which results in decreased expression of GAPDH mRNA, in Lung, Epithelial Cells, Cell Line (PMID 33656867)
- [[Hydroxyl Radical results in increased oxidation of the compound] which results in decreased ncRNA transcription] which results in decreased expression of HMGCS1 mRNA, in Lung, Epithelial Cells, Cell Line (PMID 33656867)
- [[Hydroxyl Radical results in increased oxidation of the compound] which results in decreased ncRNA transcription] which results in decreased expression of ITGA5 mRNA, in Lung, Epithelial Cells, Cell Line (PMID 33656867)
- [[Hydroxyl Radical results in increased oxidation of the compound] which results in decreased ncRNA transcription] which results in decreased expression of LAMB1 mRNA, in Lung, Epithelial Cells, Cell Line (PMID 33656867)
- [[Hydroxyl Radical results in increased oxidation of the compound] which results in decreased ncRNA transcription] which results in decreased expression of LASP1 mRNA, in Lung, Epithelial Cells, Cell Line (PMID 33656867)
- [[Hydroxyl Radical results in increased oxidation of the compound] which results in decreased ncRNA transcription] which results in decreased expression of LDHA mRNA, in Lung, Epithelial Cells, Cell Line (PMID 33656867)
- [[Hydroxyl Radical results in increased oxidation of the compound] which results in decreased ncRNA transcription] which results in decreased expression of LOXL2 mRNA, in Lung, Epithelial Cells, Cell Line (PMID 33656867)
- [[Hydroxyl Radical results in increased oxidation of the compound] which results in decreased ncRNA transcription] which results in decreased expression of LRFN1 mRNA, in Lung, Epithelial Cells, Cell Line (PMID 33656867)
- [[Hydroxyl Radical results in increased oxidation of the compound] which results in decreased ncRNA transcription] which results in decreased expression of LRP8 mRNA, in Lung, Epithelial Cells, Cell Line (PMID 33656867)
- [[Hydroxyl Radical results in increased oxidation of the compound] which results in decreased ncRNA transcription] which results in decreased expression of LSS mRNA, in Lung, Epithelial Cells, Cell Line (PMID 33656867)
- [[Hydroxyl Radical results in increased oxidation of the compound] which results in decreased ncRNA transcription] which results in decreased expression of MED11 mRNA, in Lung, Epithelial Cells, Cell Line (PMID 33656867)
- [[Hydroxyl Radical results in increased oxidation of the compound] which results in decreased ncRNA transcription] which results in decreased expression of MEST mRNA, in Lung, Epithelial Cells, Cell Line (PMID 33656867)
- [[Hydroxyl Radical results in increased oxidation of the compound] which results in decreased ncRNA transcription] which results in decreased expression of MGAT2 mRNA, in Lung, Epithelial Cells, Cell Line (PMID 33656867)
- [[Hydroxyl Radical results in increased oxidation of the compound] which results in decreased ncRNA transcription] which results in decreased expression of MST1R mRNA, in Lung, Epithelial Cells, Cell Line (PMID 33656867)
- [[Hydroxyl Radical results in increased oxidation of the compound] which results in decreased ncRNA transcription] which results in decreased expression of MT1X mRNA, in Lung, Epithelial Cells, Cell Line (PMID 33656867)
- [[Hydroxyl Radical results in increased oxidation of the compound] which results in decreased ncRNA transcription] which results in decreased expression of MYADM mRNA, in Lung, Epithelial Cells, Cell Line (PMID 33656867)
- [[Hydroxyl Radical results in increased oxidation of the compound] which results in decreased ncRNA transcription] which results in decreased expression of NETO1 mRNA, in Lung, Epithelial Cells, Cell Line (PMID 33656867)
- [[Hydroxyl Radical results in increased oxidation of the compound] which results in decreased ncRNA transcription] which results in decreased expression of NPAS2 mRNA, in Lung, Epithelial Cells, Cell Line (PMID 33656867)
- [[Hydroxyl Radical results in increased oxidation of the compound] which results in decreased ncRNA transcription] which results in decreased expression of NRP1 mRNA, in Lung, Epithelial Cells, Cell Line (PMID 33656867)
- [[Hydroxyl Radical results in increased oxidation of the compound] which results in decreased ncRNA transcription] which results in decreased expression of OAS1 mRNA, in Lung, Epithelial Cells, Cell Line (PMID 33656867)
- [[Hydroxyl Radical results in increased oxidation of the compound] which results in decreased ncRNA transcription] which results in decreased expression of P4HA1 mRNA, in Lung, Epithelial Cells, Cell Line (PMID 33656867)
- [[Hydroxyl Radical results in increased oxidation of the compound] which results in decreased ncRNA transcription] which results in decreased expression of PDHB mRNA, in Lung, Epithelial Cells, Cell Line (PMID 33656867)
- [[Hydroxyl Radical results in increased oxidation of the compound] which results in decreased ncRNA transcription] which results in decreased expression of PGP mRNA, in Lung, Epithelial Cells, Cell Line (PMID 33656867)
- [[Hydroxyl Radical results in increased oxidation of the compound] which results in decreased ncRNA transcription] which results in decreased expression of PHLDA1 mRNA, in Lung, Epithelial Cells, Cell Line (PMID 33656867)
- [[Hydroxyl Radical results in increased oxidation of the compound] which results in decreased ncRNA transcription] which results in decreased expression of PLEKHA2 mRNA, in Lung, Epithelial Cells, Cell Line (PMID 33656867)
- [[Hydroxyl Radical results in increased oxidation of the compound] which results in decreased ncRNA transcription] which results in decreased expression of PLIN3 mRNA, in Lung, Epithelial Cells, Cell Line (PMID 33656867)
- [[Hydroxyl Radical results in increased oxidation of the compound] which results in decreased ncRNA transcription] which results in decreased expression of PPAT mRNA, in Lung, Epithelial Cells, Cell Line (PMID 33656867)
- [[Hydroxyl Radical results in increased oxidation of the compound] which results in decreased ncRNA transcription] which results in decreased expression of PRICKLE1 mRNA, in Lung, Epithelial Cells, Cell Line (PMID 33656867)
- [[Hydroxyl Radical results in increased oxidation of the compound] which results in decreased ncRNA transcription] which results in decreased expression of PRR11 mRNA, in Lung, Epithelial Cells, Cell Line (PMID 33656867)
- [[Hydroxyl Radical results in increased oxidation of the compound] which results in decreased ncRNA transcription] which results in decreased expression of PRSS23 mRNA, in Lung, Epithelial Cells, Cell Line (PMID 33656867)
- [[Hydroxyl Radical results in increased oxidation of the compound] which results in decreased ncRNA transcription] which results in decreased expression of PTGIR mRNA, in Lung, Epithelial Cells, Cell Line (PMID 33656867)
- [[Hydroxyl Radical results in increased oxidation of the compound] which results in decreased ncRNA transcription] which results in decreased expression of PTHLH mRNA, in Lung, Epithelial Cells, Cell Line (PMID 33656867)
- [[Hydroxyl Radical results in increased oxidation of the compound] which results in decreased ncRNA transcription] which results in decreased expression of RNF26 mRNA, in Lung, Epithelial Cells, Cell Line (PMID 33656867)
- [[Hydroxyl Radical results in increased oxidation of the compound] which results in decreased ncRNA transcription] which results in decreased expression of ROBO4 mRNA, in Lung, Epithelial Cells, Cell Line (PMID 33656867)
- [[Hydroxyl Radical results in increased oxidation of the compound] which results in decreased ncRNA transcription] which results in decreased expression of SAPCD2 mRNA, in Lung, Epithelial Cells, Cell Line (PMID 33656867)
- [[Hydroxyl Radical results in increased oxidation of the compound] which results in decreased ncRNA transcription] which results in decreased expression of SHISA9 mRNA, in Lung, Epithelial Cells, Cell Line (PMID 33656867)
- [[Hydroxyl Radical results in increased oxidation of the compound] which results in decreased ncRNA transcription] which results in decreased expression of SLC2A4 mRNA, in Lung, Epithelial Cells, Cell Line (PMID 33656867)
- [[Hydroxyl Radical results in increased oxidation of the compound] which results in decreased ncRNA transcription] which results in decreased expression of SPATC1L mRNA, in Lung, Epithelial Cells, Cell Line (PMID 33656867)
- [[Hydroxyl Radical results in increased oxidation of the compound] which results in decreased ncRNA transcription] which results in decreased expression of TGFBR2 mRNA, in Lung, Epithelial Cells, Cell Line (PMID 33656867)
- [[Hydroxyl Radical results in increased oxidation of the compound] which results in decreased ncRNA transcription] which results in decreased expression of TMEM102 mRNA, in Lung, Epithelial Cells, Cell Line (PMID 33656867)
- [[Hydroxyl Radical results in increased oxidation of the compound] which results in decreased ncRNA transcription] which results in decreased expression of TUBA1C mRNA, in Lung, Epithelial Cells, Cell Line (PMID 33656867)
- [[Hydroxyl Radical results in increased oxidation of the compound] which results in decreased ncRNA transcription] which results in decreased expression of TWNK mRNA, in Lung, Epithelial Cells, Cell Line (PMID 33656867)
- [[Hydroxyl Radical results in increased oxidation of the compound] which results in decreased ncRNA transcription] which results in decreased expression of VIM mRNA, in Lung, Epithelial Cells, Cell Line (PMID 33656867)
- [[Hydroxyl Radical results in increased oxidation of the compound] which results in decreased ncRNA transcription] which results in decreased expression of WDR77 mRNA, in Lung, Epithelial Cells, Cell Line (PMID 33656867)
- [[Hydroxyl Radical results in increased oxidation of the compound] which results in decreased ncRNA transcription] which results in increased expression of GPR84 mRNA, in Lung, Epithelial Cells, Cell Line (PMID 33656867)
- [[Hydroxyl Radical results in increased oxidation of the compound] which results in decreased ncRNA transcription] which results in increased expression of HTRA4 mRNA, in Lung, Epithelial Cells, Cell Line (PMID 33656867)
- [[Hydroxyl Radical results in increased oxidation of the compound] which results in decreased ncRNA transcription] which results in increased expression of PPP1R3F mRNA, in Lung, Epithelial Cells, Cell Line (PMID 33656867)
- [[Hydroxyl Radical results in increased oxidation of the compound] which results in decreased ncRNA transcription] which results in increased expression of PRKCG mRNA, in Lung, Epithelial Cells, Cell Line (PMID 33656867)
- [[Hydroxyl Radical results in increased oxidation of the compound] which results in decreased ncRNA transcription] which results in increased expression of SLC11A1 mRNA, in Lung, Epithelial Cells, Cell Line (PMID 33656867)
- [[Hydroxyl Radical results in increased oxidation of the compound] which results in decreased ncRNA transcription] which results in increased expression of ZNF385A mRNA, in Lung, Epithelial Cells, Cell Line (PMID 33656867)
- [Hydroxyl Radical results in increased oxidation of the compound] which results in increased ncRNA transcription, in Lung, Epithelial Cells, Cell Line (PMID 33656867)
- [[Hydroxyl Radical results in increased oxidation of the compound] which results in increased ncRNA transcription] which results in decreased expression of CD59 mRNA, in Lung, Epithelial Cells, Cell Line (PMID 33656867)
- [[Hydroxyl Radical results in increased oxidation of the compound] which results in increased ncRNA transcription] which results in decreased expression of CLDN11 mRNA, in Lung, Epithelial Cells, Cell Line (PMID 33656867)
- [[Hydroxyl Radical results in increased oxidation of the compound] which results in increased ncRNA transcription] which results in decreased expression of DBNL mRNA, in Lung, Epithelial Cells, Cell Line (PMID 33656867)
- [[Hydroxyl Radical results in increased oxidation of the compound] which results in increased ncRNA transcription] which results in decreased expression of EXTL2 mRNA, in Lung, Epithelial Cells, Cell Line (PMID 33656867)
- [[Hydroxyl Radical results in increased oxidation of the compound] which results in increased ncRNA transcription] which results in decreased expression of FRMD4A mRNA, in Lung, Epithelial Cells, Cell Line (PMID 33656867)
- [[Hydroxyl Radical results in increased oxidation of the compound] which results in increased ncRNA transcription] which results in decreased expression of GYS1 mRNA, in Lung, Epithelial Cells, Cell Line (PMID 33656867)
- [[Hydroxyl Radical results in increased oxidation of the compound] which results in increased ncRNA transcription] which results in decreased expression of KIAA1549L mRNA, in Lung, Epithelial Cells, Cell Line (PMID 33656867)
- [[Hydroxyl Radical results in increased oxidation of the compound] which results in increased ncRNA transcription] which results in decreased expression of MIRLET7BHG mRNA, in Lung, Epithelial Cells, Cell Line (PMID 33656867)
- [[Hydroxyl Radical results in increased oxidation of the compound] which results in increased ncRNA transcription] which results in decreased expression of NAV1 mRNA, in Lung, Epithelial Cells, Cell Line (PMID 33656867)
- [[Hydroxyl Radical results in increased oxidation of the compound] which results in increased ncRNA transcription] which results in decreased expression of POLM mRNA, in Lung, Epithelial Cells, Cell Line (PMID 33656867)
- [[Hydroxyl Radical results in increased oxidation of the compound] which results in increased ncRNA transcription] which results in decreased expression of PRXL2B mRNA, in Lung, Epithelial Cells, Cell Line (PMID 33656867)
- [[Hydroxyl Radical results in increased oxidation of the compound] which results in increased ncRNA transcription] which results in increased expression of ACER2 mRNA, in Lung, Epithelial Cells, Cell Line (PMID 33656867)
- [[Hydroxyl Radical results in increased oxidation of the compound] which results in increased ncRNA transcription] which results in increased expression of ACSM3 mRNA, in Lung, Epithelial Cells, Cell Line (PMID 33656867)
- [[Hydroxyl Radical results in increased oxidation of the compound] which results in increased ncRNA transcription] which results in increased expression of AKAP8L mRNA, in Lung, Epithelial Cells, Cell Line (PMID 33656867)
- [[Hydroxyl Radical results in increased oxidation of the compound] which results in increased ncRNA transcription] which results in increased expression of ALOX5 mRNA, in Lung, Epithelial Cells, Cell Line (PMID 33656867)
- [[Hydroxyl Radical results in increased oxidation of the compound] which results in increased ncRNA transcription] which results in increased expression of ANK1 mRNA, in Lung, Epithelial Cells, Cell Line (PMID 33656867)
- [[Hydroxyl Radical results in increased oxidation of the compound] which results in increased ncRNA transcription] which results in increased expression of APBA1 mRNA, in Lung, Epithelial Cells, Cell Line (PMID 33656867)
- [[Hydroxyl Radical results in increased oxidation of the compound] which results in increased ncRNA transcription] which results in increased expression of ASRGL1 mRNA, in Lung, Epithelial Cells, Cell Line (PMID 33656867)
- [[Hydroxyl Radical results in increased oxidation of the compound] which results in increased ncRNA transcription] which results in increased expression of ATOSA mRNA, in Lung, Epithelial Cells, Cell Line (PMID 33656867)
- [[Hydroxyl Radical results in increased oxidation of the compound] which results in increased ncRNA transcription] which results in increased expression of BAX mRNA, in Lung, Epithelial Cells, Cell Line (PMID 33656867)
- [[Hydroxyl Radical results in increased oxidation of the compound] which results in increased ncRNA transcription] which results in increased expression of BRMS1L mRNA, in Lung, Epithelial Cells, Cell Line (PMID 33656867)
- [[Hydroxyl Radical results in increased oxidation of the compound] which results in increased ncRNA transcription] which results in increased expression of BRSK1 mRNA, in Lung, Epithelial Cells, Cell Line (PMID 33656867)
- [[Hydroxyl Radical results in increased oxidation of the compound] which results in increased ncRNA transcription] which results in increased expression of C11ORF96 mRNA, in Lung, Epithelial Cells, Cell Line (PMID 33656867)
- [[Hydroxyl Radical results in increased oxidation of the compound] which results in increased ncRNA transcription] which results in increased expression of C17ORF100 mRNA, in Lung, Epithelial Cells, Cell Line (PMID 33656867)
- [[Hydroxyl Radical results in increased oxidation of the compound] which results in increased ncRNA transcription] which results in increased expression of C22ORF23 mRNA, in Lung, Epithelial Cells, Cell Line (PMID 33656867)
- [[Hydroxyl Radical results in increased oxidation of the compound] which results in increased ncRNA transcription] which results in increased expression of CABYR mRNA, in Lung, Epithelial Cells, Cell Line (PMID 33656867)
- [[Hydroxyl Radical results in increased oxidation of the compound] which results in increased ncRNA transcription] which results in increased expression of CACNB2 mRNA, in Lung, Epithelial Cells, Cell Line (PMID 33656867)
- [[Hydroxyl Radical results in increased oxidation of the compound] which results in increased ncRNA transcription] which results in increased expression of CALML3 mRNA, in Lung, Epithelial Cells, Cell Line (PMID 33656867)
- [[Hydroxyl Radical results in increased oxidation of the compound] which results in increased ncRNA transcription] which results in increased expression of CAPZA3 mRNA, in Lung, Epithelial Cells, Cell Line (PMID 33656867)
- [[Hydroxyl Radical results in increased oxidation of the compound] which results in increased ncRNA transcription] which results in increased expression of CASZ1 mRNA, in Lung, Epithelial Cells, Cell Line (PMID 33656867)
- [[Hydroxyl Radical results in increased oxidation of the compound] which results in increased ncRNA transcription] which results in increased expression of CCDC166 mRNA, in Lung, Epithelial Cells, Cell Line (PMID 33656867)
- [[Hydroxyl Radical results in increased oxidation of the compound] which results in increased ncRNA transcription] which results in increased expression of CCL27 mRNA, in Lung, Epithelial Cells, Cell Line (PMID 33656867)
- [[Hydroxyl Radical results in increased oxidation of the compound] which results in increased ncRNA transcription] which results in increased expression of CD82 mRNA, in Lung, Epithelial Cells, Cell Line (PMID 33656867)
- [[Hydroxyl Radical results in increased oxidation of the compound] which results in increased ncRNA transcription] which results in increased expression of CEBPA mRNA, in Lung, Epithelial Cells, Cell Line (PMID 33656867)
- [[Hydroxyl Radical results in increased oxidation of the compound] which results in increased ncRNA transcription] which results in increased expression of CEP76 mRNA, in Lung, Epithelial Cells, Cell Line (PMID 33656867)
- [[Hydroxyl Radical results in increased oxidation of the compound] which results in increased ncRNA transcription] which results in increased expression of CES2 mRNA, in Lung, Epithelial Cells, Cell Line (PMID 33656867)
- [[Hydroxyl Radical results in increased oxidation of the compound] which results in increased ncRNA transcription] which results in increased expression of CES3 mRNA, in Lung, Epithelial Cells, Cell Line (PMID 33656867)
- [[Hydroxyl Radical results in increased oxidation of the compound] which results in increased ncRNA transcription] which results in increased expression of CGB7 mRNA, in Lung, Epithelial Cells, Cell Line (PMID 33656867)
- [[Hydroxyl Radical results in increased oxidation of the compound] which results in increased ncRNA transcription] which results in increased expression of CLUL1 mRNA, in Lung, Epithelial Cells, Cell Line (PMID 33656867)
- [[Hydroxyl Radical results in increased oxidation of the compound] which results in increased ncRNA transcription] which results in increased expression of CMTM2 mRNA, in Lung, Epithelial Cells, Cell Line (PMID 33656867)
- [[Hydroxyl Radical results in increased oxidation of the compound] which results in increased ncRNA transcription] which results in increased expression of CPM mRNA, in Lung, Epithelial Cells, Cell Line (PMID 33656867)
- [[Hydroxyl Radical results in increased oxidation of the compound] which results in increased ncRNA transcription] which results in increased expression of CSPG4 mRNA, in Lung, Epithelial Cells, Cell Line (PMID 33656867)
- [[Hydroxyl Radical results in increased oxidation of the compound] which results in increased ncRNA transcription] which results in increased expression of CTH mRNA, in Lung, Epithelial Cells, Cell Line (PMID 33656867)
- [[Hydroxyl Radical results in increased oxidation of the compound] which results in increased ncRNA transcription] which results in increased expression of CYFIP2 mRNA, in Lung, Epithelial Cells, Cell Line (PMID 33656867)
- [[Hydroxyl Radical results in increased oxidation of the compound] which results in increased ncRNA transcription] which results in increased expression of DDB2 mRNA, in Lung, Epithelial Cells, Cell Line (PMID 33656867)
- [[Hydroxyl Radical results in increased oxidation of the compound] which results in increased ncRNA transcription] which results in increased expression of DHRS3 mRNA, in Lung, Epithelial Cells, Cell Line (PMID 33656867)
- [[Hydroxyl Radical results in increased oxidation of the compound] which results in increased ncRNA transcription] which results in increased expression of DNAI4 mRNA, in Lung, Epithelial Cells, Cell Line (PMID 33656867)
- [[Hydroxyl Radical results in increased oxidation of the compound] which results in increased ncRNA transcription] which results in increased expression of DNAJA4 mRNA, in Lung, Epithelial Cells, Cell Line (PMID 33656867)
- [[Hydroxyl Radical results in increased oxidation of the compound] which results in increased ncRNA transcription] which results in increased expression of DRAM1 mRNA, in Lung, Epithelial Cells, Cell Line (PMID 33656867)
- [[Hydroxyl Radical results in increased oxidation of the compound] which results in increased ncRNA transcription] which results in increased expression of DUOX1 mRNA, in Lung, Epithelial Cells, Cell Line (PMID 33656867)
- [[Hydroxyl Radical results in increased oxidation of the compound] which results in increased ncRNA transcription] which results in increased expression of EPS8L2 mRNA, in Lung, Epithelial Cells, Cell Line (PMID 33656867)
- [[Hydroxyl Radical results in increased oxidation of the compound] which results in increased ncRNA transcription] which results in increased expression of ETNK1 mRNA, in Lung, Epithelial Cells, Cell Line (PMID 33656867)
- [[Hydroxyl Radical results in increased oxidation of the compound] which results in increased ncRNA transcription] which results in increased expression of EXO5 mRNA, in Lung, Epithelial Cells, Cell Line (PMID 33656867)

Compound: dimethylselenide (MeSH C013503)
